Pathway figure: Hypothalamic Malonyl-Coenzyme A and the Control of Energy Balance.
Paper: Hypothalamic Malonyl-Coenzyme A and the Control of Energy Balance. Michael J. Wolfgang, et al. Mol Endocrinol. 2008 Sep;22(9):2012-2020. PMC2631376, F3
Text mining of the figure suggests these Homo sapiens genes: NPY, POMC, AGRP, FAS

Caption: Model: Role of Malonyl-CoA in the Hypothalamic Control of Feeding BehaviorGlucose delivered to the brain is metabolized to pyruvate, which is translocated into the mitochondrion where pyruvate dehydrogenase and pyruvate carboxylase catalyze the balanced synthesis of acetyl-CoA and oxaloacetate for the net synthesis of citrate. Because isocitrate dehydrogenase activity is suppressed during energy surplus (and the cis-aconitase equilibrium lies in the direction of citrate), citrate accumulates and is translocated from the mitochondrion into the cytoplasm by a regulated anion transporter. Citrate then undergoes cleavage by ATP:ctrate lyase to produce cytoplasmic acetyl-CoA for fatty acid synthesis. Acetyl-CoA is poised at a metabolic branch point with multiple options, one being reductive chain elongation to form long-chain fatty acids catalyzed by FAS, a pathway initiated by the ACC-catalyzed conversion of acetyl-CoA to malonyl-CoA. This option is prominent during periods of energy surplus when ACC is maintained in the active state. During periods of energy surplus, ACC is held in the catalytically active state by 1) dephosphorylation and 2) feed-forward allosteric activation by citrate. 1) As discussed above, when the cellular [ATP] is elevated, [5′-AMP] is low. Because 5′-AMP is an activator of AMPK and ACC is an AMPK substrate, when [5′-AMP] is reduced, AMPK activity is also low. Under these conditions, hypothalamic ACC exists in the dephosphorylated/catalytically active state. It should be noted that phospho-ACC can be dephosphorylated by a protein phosphatase and although it is likely that this enzyme is regulated, its regulatory mechanism has not been elucidated. Importantly, leptin also promotes dephosphorylation, thus, inactivation AMPK and thereby default activation of hypothalamic ACC. Although the molecular mechanism by which leptin promotes dephosphorylation and inactivation of AMPK remains obscure, it has been shown that active glucose metabolism in the CNS must occur concomitantly. 2) As illustrated, cytoplasmic [citrate] would be expected to rise in the hypothalamus as it does in other tissues () in response to increased glucose flux. Citrate is a bona fide allosteric activator of ACC (,). Malonyl-CoA can also undergo decarboxylation catalyzed by MCD, an enzyme known to be present in the hypothalamus. How MCD is regulated, however, has not been elucidated. In physiological states of energy surplus, such as feeding after fasting, the level of malonyl-CoA in the hypothalamus, notably in the Arc, increases concurrently with marked perturbation in the state of activation of hypothalamic neurons as measured by changes in c-Fos expression. These changes rapidly lead to increased expression of the orexigenic (NPY and AgRP) neuropeptides and decreased expression of the anorexigenic (POMC/αMSH and CART) neuropeptides, which suppress food intake and increase energy expenditure (Fig. 2). The brain-specific CPT1c, a malonyl-CoA binding protein of unknown catalytic activity, may serve as the link between increased malonyl-CoA during energy surplus and the changes in expression of the hypothalamic neuropeptides. The molecular mechanism by which this occurs awaits elucidation of the reaction catalyzed by CPT1c. C75 refers to 3-carboxy-4-octyl-2-methylenebutyrolactone. Ac-CoA, Acetyl-CoA; G-6-P, glucose 6-phosphate; OAA, oxaloacetate; TOFA, 5-(tetradecyloxy)-2-furoic acid.
